Rufy3 (MGI:MGI:106484)
GO-CAM causal activity model. Organism: Mus musculus.

Annotated activities:
- Rufy3 acts causally upstream of or within regulation of axonogenesis (occurs in hippocampal neuron) [PMID 24720729]
- Rufy3 acts causally upstream of or within positive regulation of axonogenesis (occurs in hippocampal neuron) [PMID 24720729]
- Rufy3 has protein binding; input Rap2b [PMID 16928684]
- Rufy3 has protein binding; input Fscn1 [PMID 24720729]
- Rufy3 has protein binding; input Map1lc3a [PMID 11591653]